Alternate Carbon source in Escherichia coli O26:H11 str. 11368
Subsystem of iECO26_1355, a genome-scale metabolic model of Escherichia coli O26:H11 str. 11368. It holds 4 reactions and 6 genes.

- N Acetyl D galactosamine 6 phosphate + H2O -> D Galactosamine 6 phosphate + Ammonium in the cytosol. D Galactosamine 6 phosphate isomerase, encoded by agaI. MetaNetX MNXR95236.
- D Galactosamine 6 phosphate + H2O -> Ammonium + D-Tagatose 6-phosphate in the cytosol. N Acetyl D Galactosamine 6 phosphate isomerase (EC 5.3.1.-), encoded by agaI. Rhea 47683, 47681; KEGG R08365; MetaNetX MNXR99931.
- H2O + Raffinose -> D-Fructose + Melibiose in the periplasm. Raffinose hydrolase (EC 3.2.1.26), encoded by ECO26_3423. MetaNetX MNXR143330.
- D Galactosamine [periplasm] + Phosphoenolpyruvate [cytosol] -> D Galactosamine 6 phosphate [cytosol] + Pyruvate [cytosol]. D Galactosamine transport via PEPPyr  periplasm, encoded by ECO26_4239 and agaB and agaC and agaD. MetaNetX MNXR99932.